cytokinins degradation

Organisms with evidence: Arabidopsis thaliana col, Zea mays
Source: MetaCyc

Identifier: PWY-2841
Synonyms: Cytokinins oxidation
Pathway class: Cytokinin Degradation; Metabolic Clusters
Expected taxonomic range: Viridiplantae
References: PMID 11154345, 12721786

Summary:
Cytokinins, which are N6-substituted purine derivatives, are a class of plant hormones that plays important physiological roles in plants, from promotion of cell division, to release of lateral buds from apical dominance or delay of senescence. Cytokinin homeostasis is regulated by the rate of biosynthesis, import, conjugation (mainly in the form of glycosides) and degradation. Cytokinins are irreversibly degraded by cytokinin oxidases which catalyse cleavage of the N6-isopentenyl-side chain resulting in formation of adenine-type compounds. Cytokinins isopentenyladenine, zeatins and their ribosides are cleaved in a single enzymatic step by oxidative side chain cleavage. This activity has been recorded in many plants and is thought to plant a key role in controlling cytokinin levels in plants.

Reaction steps:
1. N6-dimethylallyladenine + FAD + H2O + H+ => 3-methyl-2-butenal + adenine + FADH2 (EC 1.5.99.-; RXN-4621)
   enzyme: isopentenyladenine:FAD oxidoreductase [Arabidopsis thaliana], encoded by CKX4 (At4g29740)
   enzyme: isopentenyladenine:FAD oxidoreductase [Arabidopsis thaliana], encoded by CKX3 (At5g56970); located in vacuole, endoplasmic reticulum
   enzyme: isopentenyladenine:FAD oxidoreductase [Zea mays], encoded by CKX1 (Q9T0N8)
   enzyme: isopentenyladenine:FAD oxidoreductase [Arabidopsis thaliana], encoded by CKX2 (At2g19500); located in endoplasmic reticulum
   enzyme: cytokinin oxidase [Arabidopsis thaliana], encoded by CKX1 (At2g41510); located in vacuole
2. isopentenyl adenosine + H2O + FAD + H+ => adenosine + 3-methyl-2-butenal + FADH2 (EC 1.5.99.-; RXN-4641)
   enzyme: isopentenyl adenosine:FAD oxidoreductase [Zea mays], encoded by CKX1 (Q9T0N8)
3. trans-zeatin + H2O + FAD + H+ => adenine + 3-methyl-4-trans-hydroxy-2-butenal + FADH2 (EC 1.5.99.-; RXN-4661)
   enzyme: trans-zeatin:FAD oxidoreductase [Arabidopsis thaliana], encoded by CKX2 (At2g19500); located in endoplasmic reticulum
   enzyme: trans-zeatin:FAD oxidoreductase [Zea mays], encoded by CKX1 (Q9T0N8); activated by F-PU (allosteric), methoxy-PU (allosteric), me-iP (allosteric), CPPU (allosteric); inhibited by thidiazuron (competitive)
   enzyme: trans-zeatin:FAD oxidoreductase [Arabidopsis thaliana], encoded by CKX4 (At4g29740)
   enzyme: trans-zeatin:FAD oxidoreductase [Arabidopsis thaliana], encoded by CKX3 (At5g56970); located in vacuole, endoplasmic reticulum
4. cis-zeatin + H2O + FAD + H+ => 3-methyl-4-cis-hydroxy-2-butenal + adenine + FADH2 (EC 1.5.99.-; RXN-4662)
   enzyme: cis-zeatin:FAD oxidoreductase [Zea mays], encoded by CKX1 (Q9T0N8)
5. trans-zeatin riboside + H2O + FAD + H+ => adenosine + 3-methyl-4-trans-hydroxy-2-butenal + FADH2 (EC 1.5.99.-; RXN-4681)
   enzyme: trans-zeatin riboside:FAD oxidoreductase [Zea mays], encoded by CKX1 (Q9T0N8)

Genes (4): CKX4, CKX3, CKX1, CKX2
